Olfr1248 (MGI:MGI:3031082)
Organism: Mus musculus
Type: Gene Ontology causal activity model

Annotated activities:
- Or4a75 acts causally upstream of or within sensory perception of smell [PMID 14611657]
- Or4a75 acts causally upstream of or within G protein-coupled receptor signaling pathway [PMID 14611657]
- Or4a75 has olfactory receptor activity [PMID 14611657]
Other statements:
- Or4a75 (located in membrane) [PMID 14611657]